Pathway figure: Denosumab: Targeting the RANKL pathway to treat Rheumatoid Arthritis
Paper: Denosumab: Targeting the RANKL pathway to treat Rheumatoid Arthritis. Yahui Grace Chiu, et al. Expert Opin Biol Ther. ;17(1):119-128. PMC5794005, Figure 1
Automatic matches of the figure's words to Homo sapiens gene names (unchecked): IFNG, OSCAR, TRAF3, TRAF6, NFATC1

Caption: Binding of RANKL to the RANK receptor on the cell surface of osteoclasts initiates a complex signaling pathway which involves TRAF6, TRAF3 and c-Fos proteins. This activation signal, together with activation signals from ITAM-bearing receptors such as OSCAR, PIR-A and TREM-2, will modulate intracellular calcium oscillation which in turn induces NFATc1 nuclear translocation and turns on a cassette of genes related to osteoclastogenesis. It is well established that RANKL regulates osteoclastogenesis via the NFATc1/Ca2+ axis (-). Of note, many intermediate regulators in the RANKL-mediated osteoclastogenesis pathway are not depicted in this model for simplification purpose. Adapted from [] with permission of John Wiley and Sons
